SPDYE4 (Homo sapiens): relations recorded in Comparative Toxicogenomics Database

SPDYE4 is affected by Aflatoxin B2 alpha [PMID 30157460]; Resveratrol [PMID 23557933]; benzo[a]pyrene [PMID 27901495]; benzo[e]pyrene [PMID 30157460]; methapyrilene [PMID 30157460]; valproic acid [PMID 29154799].